Organism: Pseudomonas aeruginosa PAO1
Location: Cytoplasmic
General function: regulation of transcription, DNA-templated
Specific function: kynureninase activity, sequence-specific DNA binding, sequence-specific DNA binding transcription factor activity

Protein: KynR (kynR, PA2082)